The Autographa californica Nuclear Polyhedrosis Virus Major Envelope Glycoprotein GP64 (GP64) Family (TC 1.G.15)

Transporter Classification Database family. Class 1: Channels/Pores; subclass 1.G: Viral Fusion Pores. 4 transport systems.

1.G.15.1.1  The major envelope protein, GP64, of 512 aas and 2 TMSs (N- and C-terminal). The two fusion peptides of this type III bipartite system are residues 75 - 88 and 145 - 160 (Apellániz et al. 2014). The GP64 transmembrane domain is essential for GP64 trafficking, membrane fusion, virion budding, and virus infectivity but could be replaced only by transmembrane domains from related viral membrane proteins (Li and Blissard 2008).
Example: GP64 of Autographa californica multicapsid nucleopolyhedrovirus (AcMNPV). [Viruses (Baculoviridae)]
Substrates: molecule
Protein: GP64 (P17501) - Major envelope glycoprotein - Autographa californica nuclear polyhedrosis virus (AcMNPV) - 1 TMS - Virion membrane / Single-pass membrane protein
Structures: 3DUZ

1.G.15.1.2  Envelope glycoprotein of 520 aas and 2 TMSs, N- and C-terminal.
Example: GP of Dhori virus [Thogotoviruses]
Substrates: molecule
Protein: D6PT86 - Glycoprotein - Dhori virus - 1 TMS

1.G.15.1.3  Envelope glycoprotein (GP) of 519 aas and 2 TMSs.
Example: GP of Jos virus [Viruses]
Substrates: molecule
Protein: H6SW53 - Glycoprotein - Jos virus - 1 TMS

1.G.15.1.4  Envelope glycoprotein (GP) of 512 aas and 2 TMSs.
Example: GP of Thogoto virus [Thogoto viruses]
Substrates: molecule
Protein: Segment 4 (P28977) - Envelope glycoprotein - Thogoto virus (isolate SiAr 126) (Tho) - 1 TMS - Virion membrane
Structures: 5XEA